Ligand: Sele
Organism: Mus musculus
Protein name: E-selectin

Receptors in cell-cell communication lists:
- Cd44 (CD44 antigen): listed by CellChatDB v2, ConnectomeDB2025, LIANA mouse consensus, NicheNet v1; SELE signalling; cell-cell contact; inferred from the human pair; predicted; PMID 26124272
- Glg1 (Golgi apparatus protein 1): listed by CellChatDB v2, ConnectomeDB2025, LIANA mouse consensus, NicheNet v1; SELE signalling; cell-cell contact; PMID 11404363
- Ceacam1 (Cell adhesion molecule CEACAM1): listed by CellChatDB v2, LIANA mouse consensus; CEACAM signalling; cell-cell contact; PMID 1378450
- Selplg (P-selectin glycoprotein ligand 1): listed by Baccin 2020, NicheNet v1; most lists have ligand and receptor the other way round; predicted; membrane ligand; curators' verdict: not expressed
- Ceacam2 (Cell adhesion molecule CEACAM2): listed by LIANA mouse consensus